HrcA regulon
Beutenbergia cavernae DSM 12333, RegPrecise 3

Biological process: Heat shock response
Effector: Heat shock
Regulator family: HrcA
Regulator locus tag: Bcav_1748
Regulog: HrcA - Micrococcineae
Regulator type: Transcription factor
Regulation mode: repressor
Size: 5 genes in 4 operons
Method: comparative genomics reconstruction; positions are relative to the first gene's start codon

Regulated operons:
- groL2. Sites: CTTGCACTCGCAGGAGGAGAGTGCCAA at -177 (score 6.5); TTAGCACTCTCACCACGAGAGTGACAA at -143 (score 6.4). Genes: groL2 (Bcav_0821): Heat shock protein 60 family chaperone GroEL.
- hrcA-dnaJ. Site: TTGGCACTCGGCCCGGGTGAGTGCTGG at -47 (score 6.4). Genes: hrcA (Bcav_1748): Heat shock response transcriptional regulator HrcA, HrcA family; dnaJ (Bcav_1749): Chaperone protein DnaJ.
- COG2331. Site: TTGGCACTCGGTAGTGACAAGTGCTAG at -64 (score 5.9). Genes: COG2331 (Bcav_0902): Conserved hypothetical protein.
- groS. Site: TTGGCACTCGCCTTGACCGAGTGCTAA at -180 (score 6.9). Genes: groS (Bcav_3058): Heat shock protein 60 family co-chaperone GroES.
